Valproic Acid (part 2 of 3)
Rattus norvegicus, Comparative Toxicogenomics Database, MeSH D014635

- Valproic Acid inhibits the reaction [Thioacetamide results in decreased expression of MMP2 protein] (PMID 24812151)
- Valproic Acid inhibits the reaction [Mechlorethamine results in increased expression of MMP9 mRNA] (PMID 28184907)
- Vitamin B 6 inhibits the reaction [Valproic Acid results in increased activity of MPO protein] (PMID 34309959)
- Valproic Acid inhibits the reaction [Methamphetamine results in increased expression of MRPL41 mRNA] (PMID 19149911)
- Silymarin inhibits the reaction [Valproic Acid results in decreased expression of NFKBIB mRNA] (PMID 35543257)
- syringic acid inhibits the reaction [Valproic Acid results in decreased expression of NFKBIB mRNA] (PMID 35543257)
- caffeic acid inhibits the reaction [Valproic Acid results in increased expression of NOS2 protein] (PMID 29968957)
- Valproic Acid inhibits the reaction [Mechlorethamine results in increased expression of NOS2 mRNA] (PMID 28184907)
- caffeic acid inhibits the reaction [Valproic Acid results in increased expression of NOTCH1 mRNA] (PMID 29968957)
- Valproic Acid inhibits the reaction [Dexamethasone affects the localization of and results in increased activity of NR3C1 protein] (PMID 15872096)
- Valproic Acid promotes the reaction [NR4A2 protein binds to SLC6A3 promoter] (PMID 28743636)
- Valproic Acid inhibits the reaction [Amphetamine affects the expression of NTF3 protein] (PMID 17512948)
- Vitamin U inhibits the reaction [Valproic Acid results in decreased cleavage of PARP1 protein] (PMID 34420476)
- Valproic Acid inhibits the reaction [Mechlorethamine results in increased expression of PCNA protein] (PMID 28184907)
- Valproic Acid inhibits the reaction [Kainic Acid results in increased expression of PDYN mRNA] (PMID 8417141)
- Valproic Acid inhibits the reaction [Kainic Acid results in increased expression of PENK mRNA] (PMID 8417141)
- Edaravone inhibits the reaction [Valproic Acid results in increased activity of PEPD protein] (PMID 34309930)
- PLAT protein mutant form results in decreased susceptibility to Valproic Acid (PMID 23378038)
- pyrazolanthrone inhibits the reaction [Valproic Acid results in increased activity of PLAT protein] (PMID 23378038)
- SERPINE1 protein inhibits the reaction [Valproic Acid results in increased activity of PLAT protein] (PMID 23378038)
- [Valproic Acid results in decreased activity of SERPINE1 protein] which results in increased activity of PLAT protein (PMID 23378038)
- Edaravone inhibits the reaction [Valproic Acid results in decreased activity of PON1 protein] (PMID 34309930)
- Valproic Acid inhibits the reaction [TAC1 protein results in increased phosphorylation of and results in increased activity of PRKCE protein] (PMID 12807426)
- Silymarin inhibits the reaction [Valproic Acid results in increased expression of PTGS2 protein] (PMID 35543257)
- syringic acid inhibits the reaction [Valproic Acid results in increased expression of PTGS2 protein] (PMID 35543257)
- Valproic Acid inhibits the reaction [Mechlorethamine results in increased expression of PTGS2 mRNA] (PMID 28184907)
- Valproic Acid inhibits the reaction [Methamphetamine results in decreased expression of QARS1 mRNA] (PMID 19149911)
- [Valproic Acid co-treated with Vitamin A deficiency] affects the expression of RARA protein (PMID 32526256)
- [Valproic Acid co-treated with Vitamin A deficiency] affects the reaction [RARA protein binds to RET promoter] (PMID 32526256)
- caffeic acid inhibits the reaction [Valproic Acid results in increased expression of RELA protein] (PMID 29968957)
- [Valproic Acid co-treated with Vitamin A deficiency] affects the expression of RET protein (PMID 32526256)
- Vitamin A deficiency promotes the reaction [Valproic Acid results in decreased expression of RORA protein] (PMID 33991534)
- pyrazolanthrone inhibits the reaction [Valproic Acid results in decreased activity of and results in decreased secretion of SERPINE1 protein] (PMID 23378038)
- SERPINE1 protein results in decreased susceptibility to Valproic Acid (PMID 23378038)
- Valproic Acid results in decreased activity of and results in decreased secretion of SERPINE1 protein (PMID 23378038)
- Valproic Acid inhibits the reaction [Manganese results in decreased expression of SLC1A2 mRNA] (PMID 24469401)
- [Valproic Acid results in decreased methylation of SLC1A2 promoter] which results in increased expression of SLC1A2 mRNA (PMID 19924110, 19924110)
- [Valproic Acid co-treated with Lipopolysaccharides] results in decreased expression of SLC2A1 protein (PMID 16902764)
- Valproic Acid inhibits the reaction [Rotenone affects the localization of SNCA protein modified form] (PMID 19626387)
- Valproic Acid inhibits the reaction [Rotenone results in increased ubiquitination of SNCA protein] (PMID 19626387)
- Silymarin inhibits the reaction [Valproic Acid results in decreased activity of SOD1 protein] (PMID 35543257)
- syringic acid inhibits the reaction [Valproic Acid results in decreased activity of SOD1 protein] (PMID 35543257)
- Valproic Acid inhibits the reaction [Mechlorethamine results in increased expression of SOD2 protein] (PMID 28184907)
- Valproic Acid inhibits the reaction [Methamphetamine results in decreased expression of TH protein] (PMID 19149911)
- caffeic acid inhibits the reaction [Valproic Acid results in increased expression of TNF protein] (PMID 29968957)
- Fish Oils inhibits the reaction [Valproic Acid results in increased expression of TNF protein] (PMID 18455911)
- Propolis inhibits the reaction [Valproic Acid results in increased expression of TNF protein] (PMID 18455911)
- Silymarin inhibits the reaction [Valproic Acid results in increased expression of TNF protein] (PMID 35543257)
- syringic acid inhibits the reaction [Valproic Acid results in increased expression of TNF protein] (PMID 35543257, 37357844)
- Fish Oils inhibits the reaction [Valproic Acid results in decreased expression of TNFRSF11B protein] (PMID 18455911)
- Propolis inhibits the reaction [Valproic Acid results in decreased expression of TNFRSF11B protein] (PMID 18455911)
- Fish Oils inhibits the reaction [Valproic Acid results in increased expression of TNFSF11 protein] (PMID 18455911)
- Propolis inhibits the reaction [Valproic Acid results in increased expression of TNFSF11 protein] (PMID 18455911)
- [Ketamine co-treated with Midazolam co-treated with Valproic Acid] inhibits the reaction [[Sarin co-treated with [Atropine co-treated with trimethylene-bis(4-hydroxyiminomethylpyridinium)]] results in increased expression of TSPO protein] (PMID 33823148)
- [Valproic Acid co-treated with Vitamin A deficiency] affects the expression of UCHL1 protein (PMID 32526256)
- [Carbon Tetrachloride co-treated with Valproic Acid] results in increased expression of UGT1A8 mRNA (PMID 17617793)
- UGT2B1 protein results in increased glucuronidation of Valproic Acid (PMID 8302279)
- Edaravone inhibits the reaction [Valproic Acid results in increased activity of XDH protein] (PMID 34309930)
- Thioctic Acid inhibits the reaction [Valproic Acid results in increased activity of XDH protein] (PMID 32662911)

Effects on cell and tissue processes:
- Valproic Acid affects action potential initiation, in Cerebral Cortex, Neurons, Cells, Cultured (PMID 36375636)
- [Valproic Acid co-treated with Tetrodotoxin] results in decreased action potential initiation, in Cerebral Cortex, Neurons, Cells, Cultured (PMID 36375636)
- Valproic Acid results in increased alditol:NADP+ 1-oxidoreductase activity, in Lens, Crystalline (PMID 25504687)
- Vitamin U inhibits the reaction [Valproic Acid results in increased alditol:NADP+ 1-oxidoreductase activity], in Lens, Crystalline (PMID 25504687)
- Edaravone inhibits the reaction [Valproic Acid results in increased alkaline phosphatase activity], in Intestine, Small (PMID 25304967)
- Valproic Acid results in increased alkaline phosphatase activity, in Intestine, Small (PMID 25304967)
- Dietary Fats promotes the reaction [Valproic Acid results in decreased amino acid biosynthetic process], in Liver (PMID 24442146)
- Valproic Acid results in decreased amino acid biosynthetic process, in Liver (PMID 24442146)
- [Valproic Acid results in decreased apical protein localization] which results in decreased localization of ABCC2 protein, in Hepatocytes (PMID 31368504)
- Valproic Acid promotes the reaction [Thioacetamide results in increased apoptotic process], in Liver (PMID 24812151)
- Valproic Acid results in increased apoptotic process, in PC12 Cells (PMID 11281642)
- Valproic Acid results in increased apoptotic process, in Neurons (PMID 26865186)
- Edaravone inhibits the reaction [Valproic Acid results in increased arginase activity], in Lung (PMID 34309930)
- Valproic Acid results in increased arginase activity, in Lung (PMID 34309930)
- Thioctic Acid inhibits the reaction [Valproic Acid results in decreased aryldialkylphosphatase activity], in Brain (PMID 32662911)
- Valproic Acid results in decreased aryldialkylphosphatase activity, in Brain (PMID 32662911)
- syringic acid inhibits the reaction [Valproic Acid results in decreased behavioral response to pain], in Foot (PMID 37357844)
- Valproic Acid results in decreased behavioral response to pain, in Foot (PMID 37357844)
- Edaravone inhibits the reaction [Valproic Acid results in decreased carbonate dehydratase activity], in Lung (PMID 34309930)
- Valproic Acid results in decreased carbonate dehydratase activity, in Lung (PMID 34309930)
- Buthionine Sulfoximine inhibits the reaction [[Lithium co-treated with Valproic Acid] inhibits the reaction [Hydrogen Peroxide results in increased cell death]], in Cerebral Cortex, Cells, Cultured (PMID 17184924)
- [Lithium co-treated with Valproic Acid] inhibits the reaction [Hydrogen Peroxide results in increased cell death], in Cerebral Cortex, Cells, Cultured (PMID 17184924)
- [[Lithium co-treated with Valproic Acid] results in increased abundance of Glutathione] inhibits the reaction [Hydrogen Peroxide results in increased cell death], in Cerebral Cortex, Cells, Cultured (PMID 17184924)
- Lithium promotes the reaction [Valproic Acid inhibits the reaction [Adenosine Triphosphate results in increased cell death]], in Hippocampus (PMID 17479365)
- Valproic Acid inhibits the reaction [Adenosine Triphosphate results in increased cell death], in Hippocampus (PMID 17479365)
- Valproic Acid results in increased cell differentiation, in Incisor, Dental Pulp, Cells, Cultured (PMID 23562654)
- Valproic Acid results in decreased cell growth, in Incisor, Dental Pulp, Cells, Cultured (PMID 23562654)
- Valproic Acid results in decreased cell population proliferation, in Incisor, Dental Pulp, Cells, Cultured (PMID 23562654)
- Valproic Acid results in decreased cell population proliferation, in Blood Platelets (PMID 17994530)
- Valproic Acid results in decreased cell population proliferation, in Cerebellum, Purkinje Cells (PMID 33991534)
- Valproic Acid results in decreased cell population proliferation, in Liver, Hepatocytes (PMID 34420476)
- Vitamin A deficiency promotes the reaction [Valproic Acid results in decreased cell population proliferation], in Cerebellum, Purkinje Cells (PMID 33991534)
- Vitamin U inhibits the reaction [Valproic Acid results in decreased cell population proliferation], in Liver, Hepatocytes (PMID 34420476)
- Edaravone inhibits the reaction [[Valproic Acid results in increased collagen fibril organization] which results in increased abundance of Hydroxyproline], in Lung (PMID 34309930)
- Valproic Acid inhibits the reaction [Thioacetamide results in increased collagen fibril organization], in Liver (PMID 24812151)
- Valproic Acid results in increased collagen fibril organization, in Lung (PMID 34309930)
- [Valproic Acid results in increased collagen fibril organization] which results in increased abundance of Hydroxyproline, in Lung (PMID 34309930)
- caffeic acid inhibits the reaction [Valproic Acid results in decreased creatinine metabolic process], in Serum (PMID 29968957)
- caffeic acid inhibits the reaction [[Valproic Acid results in decreased creatinine metabolic process] which results in increased abundance of Creatinine], in Serum (PMID 29968957)
- Valproic Acid affects creatinine metabolic process, in Urine (PMID 17994530)
- Valproic Acid results in decreased creatinine metabolic process, in Serum (PMID 29968957)
- [Valproic Acid results in decreased creatinine metabolic process] which results in increased abundance of Creatinine, in Serum (PMID 29968957)
- Valproic Acid results in decreased dendrite arborization, in Cerebellum, Purkinje Cells (PMID 33991534)
- Vitamin A deficiency promotes the reaction [Valproic Acid results in decreased dendrite arborization], in Cerebellum, Purkinje Cells (PMID 33991534)
- Valproic Acid affects dentate gyrus development, in Hippocampus (PMID 33150595)
- Valproic Acid results in increased detection of oxidative stress, in Liver (PMID 24486436)
- Valproic Acid promotes the reaction [Thioacetamide results in increased DNA catabolic process, endonucleolytic], in Liver (PMID 24812151)
- Valproic Acid results in increased DNA modification, in Hippocampus (PMID 30404997)
- [Valproic Acid results in increased DNA modification] which results in increased abundance of 8-Hydroxy-2'-Deoxyguanosine, in Hippocampus (PMID 30404997)
- Valproic Acid affects drinking behavior (PMID 31085223)
- Valproic Acid results in increased D-sorbitol dehydrogenase (acceptor) activity, in Lens, Crystalline (PMID 25504687)
- Vitamin U inhibits the reaction [Valproic Acid results in increased D-sorbitol dehydrogenase (acceptor) activity], in Lens, Crystalline (PMID 25504687)
- Valproic Acid results in decreased establishment of endothelial blood-brain barrier, in Prefrontal Cortex (PMID 32240654)
- Valproic Acid results in decreased establishment of endothelial intestinal barrier, in Intestines (PMID 32240654)
- Valproic Acid results in decreased ether lipid biosynthetic process, in Liver (PMID 29877216)
- [Valproic Acid results in decreased ether lipid biosynthetic process] which results in decreased abundance of Phospholipid Ethers, in Liver (PMID 29877216)
- [Valproic Acid results in decreased ether lipid biosynthetic process] which results in decreased abundance of Phospholipid Ethers, in Plasma (PMID 29877216)
- Valproic Acid results in decreased exploration behavior (PMID 32526256, 35594946)
- Vitamin A inhibits the reaction [Valproic Acid results in decreased exploration behavior] (PMID 35594946)
- Valproic Acid results in decreased eyelid development in camera-type eye, in Eye (PMID 29427782)
- Valproic Acid affects feeding behavior (PMID 31085223)
- syringic acid inhibits the reaction [[Valproic Acid affects gamma-aminobutyric acid metabolic process] which results in decreased abundance of gamma-Aminobutyric Acid], in Cerebral Cortex (PMID 37357844)
- syringic acid inhibits the reaction [[Valproic Acid affects gamma-aminobutyric acid metabolic process] which results in decreased abundance of gamma-Aminobutyric Acid], in Cerebellum (PMID 37357844)
- syringic acid inhibits the reaction [[Valproic Acid affects gamma-aminobutyric acid metabolic process] which results in decreased abundance of gamma-Aminobutyric Acid], in Hippocampus (PMID 37357844)
- Valproic Acid affects gamma-aminobutyric acid metabolic process, in Cerebral Cortex (PMID 37357844)
- Valproic Acid affects gamma-aminobutyric acid metabolic process, in Cerebellum (PMID 37357844)
- Valproic Acid affects gamma-aminobutyric acid metabolic process, in Hippocampus (PMID 37357844)
- [Valproic Acid affects gamma-aminobutyric acid metabolic process] which results in decreased abundance of gamma-Aminobutyric Acid, in Cerebral Cortex (PMID 37357844)
- [Valproic Acid affects gamma-aminobutyric acid metabolic process] which results in decreased abundance of gamma-Aminobutyric Acid, in Cerebellum (PMID 37357844)
- [Valproic Acid affects gamma-aminobutyric acid metabolic process] which results in decreased abundance of gamma-Aminobutyric Acid, in Hippocampus (PMID 37357844)
- syringic acid inhibits the reaction [[Valproic Acid affects glutamate metabolic process] which results in increased abundance of Glutamic Acid], in Cerebral Cortex (PMID 37357844)
- syringic acid inhibits the reaction [[Valproic Acid affects glutamate metabolic process] which results in increased abundance of Glutamic Acid], in Cerebellum (PMID 37357844)
- syringic acid inhibits the reaction [[Valproic Acid affects glutamate metabolic process] which results in increased abundance of Glutamic Acid], in Hippocampus (PMID 37357844)
- Valproic Acid affects glutamate metabolic process, in Cerebral Cortex (PMID 37357844)
- Valproic Acid affects glutamate metabolic process, in Cerebellum (PMID 37357844)
- Valproic Acid affects glutamate metabolic process, in Hippocampus (PMID 37357844)
- [Valproic Acid affects glutamate metabolic process] which results in increased abundance of Glutamic Acid, in Cerebral Cortex (PMID 37357844)
- [Valproic Acid affects glutamate metabolic process] which results in increased abundance of Glutamic Acid, in Cerebellum (PMID 37357844)
- [Valproic Acid affects glutamate metabolic process] which results in increased abundance of Glutamic Acid, in Hippocampus (PMID 37357844)
- caffeic acid inhibits the reaction [Valproic Acid results in increased glutathione metabolic process], in Kidney (PMID 29968957)
- caffeic acid inhibits the reaction [[Valproic Acid results in increased glutathione metabolic process] which results in decreased abundance of Glutathione], in Kidney (PMID 29968957)
- Edaravone inhibits the reaction [[Valproic Acid affects glutathione metabolic process] which results in decreased abundance of Glutathione], in Lung (PMID 34309930)
- syringic acid inhibits the reaction [[Valproic Acid affects glutathione metabolic process] which results in decreased abundance of Glutathione], in Cerebral Cortex (PMID 37357844)
- syringic acid inhibits the reaction [[Valproic Acid affects glutathione metabolic process] which results in decreased abundance of Glutathione], in Cerebellum (PMID 37357844)
- syringic acid inhibits the reaction [[Valproic Acid affects glutathione metabolic process] which results in decreased abundance of Glutathione], in Hippocampus (PMID 37357844)
- Thioctic Acid inhibits the reaction [[Valproic Acid affects glutathione metabolic process] which results in decreased abundance of Glutathione], in Brain (PMID 32662911)
- Valproic Acid affects glutathione metabolic process, in Brain (PMID 32662911, 34309959)
- Valproic Acid affects glutathione metabolic process, in Lung (PMID 34309930)
- Valproic Acid affects glutathione metabolic process, in Cerebral Cortex (PMID 37357844)
- Valproic Acid affects glutathione metabolic process, in Cerebellum (PMID 37357844)
- Valproic Acid affects glutathione metabolic process, in Hippocampus (PMID 37357844)
- Valproic Acid affects glutathione metabolic process, in Lens, Crystalline (PMID 25504687)
- [Valproic Acid affects glutathione metabolic process] which results in decreased abundance of Glutathione, in Brain (PMID 32662911, 34309959)
- [Valproic Acid affects glutathione metabolic process] which results in decreased abundance of Glutathione, in Lung (PMID 34309930)
- [Valproic Acid affects glutathione metabolic process] which results in decreased abundance of Glutathione, in Cerebral Cortex (PMID 37357844)
- [Valproic Acid affects glutathione metabolic process] which results in decreased abundance of Glutathione, in Cerebellum (PMID 37357844)
- [Valproic Acid affects glutathione metabolic process] which results in decreased abundance of Glutathione, in Hippocampus (PMID 37357844)
- [Valproic Acid affects glutathione metabolic process] which results in decreased abundance of Glutathione, in Lens, Crystalline (PMID 25504687)
- Valproic Acid results in increased glutathione metabolic process, in Kidney (PMID 29968957)
- [Valproic Acid results in increased glutathione metabolic process] which results in decreased abundance of Glutathione, in Kidney (PMID 29968957)
- Vitamin B 6 inhibits the reaction [[Valproic Acid affects glutathione metabolic process] which results in decreased abundance of Glutathione], in Brain (PMID 34309959)
- Vitamin U inhibits the reaction [[Valproic Acid affects glutathione metabolic process] which results in decreased abundance of Glutathione], in Lens, Crystalline (PMID 25504687)
- Edaravone inhibits the reaction [Valproic Acid results in decreased glutathione peroxidase activity], in Lung (PMID 34309930)
- [Thioctic Acid co-treated with Valproic Acid] results in increased glutathione peroxidase activity, in Brain (PMID 32662911)
- Valproic Acid results in decreased glutathione peroxidase activity, in Cerebral Cortex (PMID 28988495)
- Valproic Acid results in decreased glutathione peroxidase activity, in Brain (PMID 34309959)
- Valproic Acid results in decreased glutathione peroxidase activity, in Lung (PMID 34309930)
- Valproic Acid results in decreased glutathione peroxidase activity, in Liver (PMID 34420476)
- Valproic Acid results in decreased glutathione peroxidase activity, in Lens, Crystalline (PMID 25504687)
- Vitamin B 6 inhibits the reaction [Valproic Acid results in decreased glutathione peroxidase activity], in Brain (PMID 34309959)
- Vitamin U inhibits the reaction [Valproic Acid results in decreased glutathione peroxidase activity], in Liver (PMID 34420476)
- Vitamin U inhibits the reaction [Valproic Acid results in decreased glutathione peroxidase activity], in Lens, Crystalline (PMID 25504687)
- Edaravone inhibits the reaction [Valproic Acid results in decreased glutathione transferase activity], in Intestine, Small (PMID 25304967)
- [Thioctic Acid co-treated with Valproic Acid] results in decreased glutathione transferase activity, in Brain (PMID 32662911)
- Valproic Acid results in decreased glutathione transferase activity, in Lens, Crystalline (PMID 25504687)
- Valproic Acid results in decreased glutathione transferase activity, in Intestine, Small (PMID 25304967)
- Vitamin U inhibits the reaction [Valproic Acid results in decreased glutathione transferase activity], in Lens, Crystalline (PMID 25504687)
- Edaravone inhibits the reaction [[Valproic Acid affects glycoprotein metabolic process] which results in increased abundance of Fucose], in Lung (PMID 34309930)
- Edaravone inhibits the reaction [[Valproic Acid affects glycoprotein metabolic process] which results in increased abundance of Hexosamines], in Lung (PMID 34309930)
- Edaravone inhibits the reaction [[Valproic Acid affects glycoprotein metabolic process] which results in increased abundance of Hexoses], in Lung (PMID 34309930)
- Valproic Acid affects glycoprotein metabolic process, in Lung (PMID 34309930)
- [Valproic Acid affects glycoprotein metabolic process] which results in increased abundance of Fucose, in Lung (PMID 34309930)
- [Valproic Acid affects glycoprotein metabolic process] which results in increased abundance of Hexosamines, in Lung (PMID 34309930)
- [Valproic Acid affects glycoprotein metabolic process] which results in increased abundance of Hexoses, in Lung (PMID 34309930)
- Valproic Acid affects grooming behavior, in Brain (PMID 35254616)
- Valproic Acid inhibits the reaction [Thioacetamide results in increased hepatic stellate cell activation], in Liver (PMID 24812151)
- [Valproic Acid co-treated with Oxygen deficiency] results in increased histone H3 acetylation, in Lung (PMID 22711276)
- Valproic Acid results in increased histone H3 acetylation, in Astrocytes, Cells, Cultured (PMID 23378038)
- Valproic Acid results in increased histone H3 acetylation, in Dopaminergic Neurons, Cell Line (PMID 28743636)
- Valproic Acid results in increased inflammatory response, in Liver (PMID 17994530)
- Edaravone inhibits the reaction [Valproic Acid results in increased lactate dehydrogenase activity], in Lung (PMID 34309930)
- Valproic Acid results in increased lactate dehydrogenase activity, in Brain (PMID 34309959)
- Valproic Acid results in increased lactate dehydrogenase activity, in Lung (PMID 34309930)
- Vitamin B 6 inhibits the reaction [Valproic Acid results in increased lactate dehydrogenase activity], in Brain (PMID 34309959)
- Valproic Acid inhibits the reaction [Thioacetamide results in increased leukocyte migration involved in inflammatory response], in Liver (PMID 24812151)
- Valproic Acid results in increased leukocyte migration involved in inflammatory response, in Liver (PMID 34420476)
- Vitamin U inhibits the reaction [Valproic Acid results in increased leukocyte migration involved in inflammatory response], in Liver (PMID 34420476)
- Edaravone inhibits the reaction [[Valproic Acid affects lipid catabolic process] which results in increased abundance of Malondialdehyde], in Lung (PMID 34309930)
- Thioctic Acid inhibits the reaction [[Valproic Acid affects lipid catabolic process] which results in increased abundance of Malondialdehyde], in Brain (PMID 32662911)
